Phenylalanine, tyrosine and tryptophan biosynthesis in Sungouiella intermedia
Subsystem of sintGEM, a genome-scale metabolic model of Sungouiella intermedia. It holds 31 reactions and 19 genes.

1. 2-deoxy-D-arabino-heptulosonate 7-phosphate synthetase, EC 2.5.1.54
   D-erythrose 4-phosphate + H2O + phosphoenolpyruvate => 7-phospho-2-dehydro-3-deoxy-D-arabino-heptonic acid + phosphate  (mitochondrion)
   Genes: YDR035W [Seq_2417] or YBR249C [Seq_4899]
   KEGG R01826; MetaNetX MNXR97218

2. 3-deoxy-D-arabino-heptulosonate 7-phosphate synthetase, EC 2.5.1.54
   D-erythrose 4-phosphate + H2O + phosphoenolpyruvate => 7-phospho-2-dehydro-3-deoxy-D-arabino-heptonic acid + phosphate  (cytoplasm)
   Genes: YBR249C [Seq_4899] or YDR035W [Seq_2417]
   Evidence: PMID 2880280
   KEGG R01826; MetaNetX MNXR97218

3. 3-dehydroquinate synthase, EC 1.1.1.25, 2.5.1.19, 2.7.1.71, 4.2.1.10, 4.2.3.4
   7-phospho-2-dehydro-3-deoxy-D-arabino-heptonic acid => 3-dehydroquinate + phosphate  (cytoplasm)
   Genes: YDR127W [Seq_1129]
   Evidence: PMID 6355828
   KEGG R03083; MetaNetX MNXR97447

4. 3-dehydroquinate dehydratase, EC 1.1.1.25, 2.5.1.19, 2.7.1.71, 4.2.1.10, 4.2.3.4
   3-dehydroquinate => 3-dehydroshikimate + H2O  (cytoplasm)
   Genes: YDR127W [Seq_1129]
   KEGG R03084; MetaNetX MNXR97449

5. shikimate dehydrogenase, EC 1.1.1.25, 2.5.1.19, 2.7.1.71, 4.2.1.10, 4.2.3.4
   3-dehydroshikimate + H+ + NADPH => NADP(+) + shikimate  (cytoplasm)
   Genes: YDR127W [Seq_1129]
   Evidence: PMID 6355828
   KEGG R02413; MetaNetX MNXR104378

6. prephenate dehydrogenase (NADP), EC 1.3.1.13
   NADP(+) + prephenate => 3-(4-hydroxyphenyl)pyruvate + CO2 + NADPH  (cytoplasm)
   Genes: YBR166C [Seq_1354]
   Evidence: PMID 2697638
   KEGG R01730; MetaNetX MNXR103122

7. tyrosine transaminase, EC 2.6.1.39, 2.6.1.57
   3-(4-hydroxyphenyl)pyruvate + L-glutamate <=> 2-oxoglutarate + L-tyrosine  (cytoplasm)
   Genes: YGL202W [Seq_4947]
   Evidence: PMID 9491082, 9491083
   KEGG R00734; MetaNetX MNXR105000

8. 2-aminoadipate transaminase, EC 2.6.1.39, 2.6.1.57, 2.6.1.7
   2-oxoadipic acid + L-glutamate <=> 2-oxoglutarate + L-2-aminoadipate  (cytoplasm)
   Genes: YER152C [Seq_3845] or YGL202W [Seq_4947] or YJL060W [Seq_650]
   Evidence: PMID 10714900, 19342587
   KEGG R01939; MetaNetX MNXR95160

9. aspartate transaminase, EC 2.6.1.1
   2-oxoglutarate + L-aspartate <=> L-glutamate + oxaloacetate  (cytoplasm)
   Genes: YLR027C [Seq_4704] or YKL106W [Seq_985]
   Evidence: PMID 1859361
   KEGG R00355; MetaNetX MNXR96079

10. histidinol-phosphate transaminase, EC 2.6.1.9
   3-(imidazol-4-yl)-2-oxopropyl dihydrogen phosphate + L-glutamate => 2-oxoglutarate + L-histidinol phosphate  (cytoplasm)
   Genes: YIL116W [Seq_535]
   KEGG R03243; MetaNetX MNXR95852

11. L-erythro-4-hydroxyglutamate:2-oxoglutarate aminotransferase, EC 2.6.1.1
   2-oxoglutarate + erythro-4-hydroxy-L-glutamic acid => 4-hydroxy-2-oxoglutarate + L-glutamate  (cytoplasm)
   Genes: YLR027C [Seq_4704]
   MetaNetX MNXR97908

12. phenylalanine transaminase, EC 2.6.1.39, 2.6.1.57
   2-oxoglutarate + L-phenylalanine <=> keto-phenylpyruvate + L-glutamate  (cytoplasm)
   Genes: YGL202W [Seq_4947]
   Evidence: PMID 9491082, 9491083
   KEGG R00694; MetaNetX MNXR102631

13. phenylalanine transaminase, EC 2.6.1.57, 2.6.1.7
   L-phenylalanine + pyruvate <=> keto-phenylpyruvate + L-alanine  (cytoplasm)
   Genes: YHR137W [Seq_3641]
   Evidence: PMID 9491082, 9491083
   KEGG R00694; MetaNetX MNXR102631

14. tryptophan transaminase, EC 2.6.1.57, 2.6.1.7
   keto-phenylpyruvate + L-tryptophan => indole-3-pyruvate + L-phenylalanine  (cytoplasm)
   Genes: YHR137W [Seq_3641]
   Evidence: PMID 9491082, 9491083
   KEGG R00684; MetaNetX MNXR104947

15. tyrosine transaminase, EC 2.6.1.57, 2.6.1.7
   3-(4-hydroxyphenyl)pyruvate + L-alanine <=> L-tyrosine + pyruvate  (cytoplasm)
   Genes: YHR137W [Seq_3641]
   Evidence: PMID 9491082, 9491083
   KEGG R00734; MetaNetX MNXR105000

16. tryptophan transaminase, EC 2.6.1.39, 2.6.1.57
   2-oxoglutarate + L-tryptophan => indole-3-pyruvate + L-glutamate  (cytoplasm)
   Genes: YGL202W [Seq_4947]
   Evidence: PMID 9491082, 9491083
   KEGG R00684; MetaNetX MNXR104947

17. shikimate kinase, EC 1.1.1.25, 2.5.1.19, 2.7.1.71, 4.2.1.10, 4.2.3.4
   ATP + shikimate => 3-phosphoshikimic acid + ADP + H+  (cytoplasm)
   Genes: YDR127W [Seq_1129]
   Evidence: PMID 6355828
   KEGG R02412; MetaNetX MNXR104379

18. 3-phosphoshikimate 1-carboxyvinyltransferase, EC 1.1.1.25, 2.5.1.19, 2.7.1.71, 4.2.1.10, 4.2.3.4
   3-phosphoshikimic acid + phosphoenolpyruvate => 5-O-(1-carboxyvinyl)-3-phosphoshikimic acid + phosphate  (cytoplasm)
   Genes: YDR127W [Seq_1129]
   Evidence: PMID 6355828
   KEGG R03460; MetaNetX MNXR103226

19. chorismate synthase, EC 4.2.3.5
   5-O-(1-carboxyvinyl)-3-phosphoshikimic acid => chorismate + phosphate  (cytoplasm)
   Genes: YGL148W [Seq_3477]
   Evidence: PMID 8971708
   KEGG R01714; MetaNetX MNXR96709

20. anthranilate synthase, EC 4.1.3.27
   chorismate + L-glutamine => anthranilate + H+ + L-glutamate + pyruvate  (cytoplasm)
   Genes: YER090W [Seq_4725] and YKL211C [Seq_5389]
   Evidence: PMID 8001582
   KEGG R00986; MetaNetX MNXR95843

21. anthranilate phosphoribosyltransferase, EC 2.4.2.18
   anthranilate + PRPP => diphosphate + N-(5-phospho-beta-D-ribosyl)anthranilate  (cytoplasm)
   Genes: YDR354W [Seq_4247]
   KEGG R01073; MetaNetX MNXR95842

22. phosphoribosylanthranilate isomerase, EC 5.3.1.24
   N-(5-phospho-beta-D-ribosyl)anthranilate => 1-(2-carboxyphenylamino)-1-deoxy-D-ribulose 5-phosphate  (cytoplasm)
   Genes: YDR007W [Seq_1771]
   Evidence: PMID 348687
   KEGG R03509; MetaNetX MNXR103156

23. indole-3-glycerol-phosphate synthase, EC 4.1.1.48, 4.1.3.27
   1-(2-carboxyphenylamino)-1-deoxy-D-ribulose 5-phosphate + H+ => 1-C-(indol-3-yl)glycerol 3-phosphate + CO2 + H2O  (cytoplasm)
   Genes: YKL211C [Seq_5389]
   Evidence: PMID 6323449
   KEGG R03508; MetaNetX MNXR100814

24. tryptophan synthase (indoleglycerol phosphate), EC 4.2.1.20
   1-C-(indol-3-yl)glycerol 3-phosphate + L-serine => glyceraldehyde 3-phosphate + H2O + L-tryptophan  (cytoplasm)
   Genes: YGL026C [Seq_571]
   Evidence: PMID 6342605
   MetaNetX MNXR132685

25. chorismate mutase, EC 5.4.99.5
   chorismate => prephenate  (cytoplasm)
   Genes: YPR060C [Seq_350]
   Evidence: PMID 3027508
   KEGG R01715; MetaNetX MNXR96708

26. prephenate dehydratase, EC 4.2.1.51
   H+ + prephenate => CO2 + H2O + keto-phenylpyruvate  (cytoplasm)
   Genes: YNL316C [Seq_1656]
   Evidence: PMID 7502583
   KEGG R01373; MetaNetX MNXR103123

27. aspartate transaminase, EC 2.6.1.1
   L-glutamate + oxaloacetate => 2-oxoglutarate + L-aspartate  (mitochondrion)
   Genes: YKL106W [Seq_985]
   Evidence: PMID 1482685
   KEGG R00355; MetaNetX MNXR96079

28. L-erythro-4-hydroxyglutamate:2-oxoglutarate aminotransferase, EC 2.6.1.1
   2-oxoglutarate + erythro-4-hydroxy-L-glutamic acid => 4-hydroxy-2-oxoglutarate + L-glutamate  (mitochondrion)
   Genes: YKL106W [Seq_985]
   MetaNetX MNXR97908

29. aspartate transaminase, EC 2.6.1.1
   2-oxoglutarate + L-aspartate <=> L-glutamate + oxaloacetate  (peroxisome)
   Genes: YLR027C [Seq_4704]
   Evidence: PMID 9288922
   KEGG R00355; MetaNetX MNXR96079

30. tyrosine transaminase, EC 2.6.1.1
   3-(4-hydroxyphenyl)pyruvate + L-glutamate => 2-oxoglutarate + L-tyrosine  (peroxisome)
   Genes: YLR027C [Seq_4704]
   KEGG R00734; MetaNetX MNXR105000

31. L-erythro-4-hydroxyglutamate:2-oxoglutarate aminotransferase, EC 2.6.1.1
   2-oxoglutarate + erythro-4-hydroxy-L-glutamic acid => 4-hydroxy-2-oxoglutarate + L-glutamate  (peroxisome)
   Genes: YLR027C [Seq_4704]
   MetaNetX MNXR97908